Organism: Homo sapiens
Source: PhosphoSitePlus regulatory sites

Modified sites with a known effect (3):
- S114 phosphorylation: LVALEQQsPDIAQCV | domain S-AdoMet_synt_N | function: protein degradation; molecular association, regulation; intracellular localization | protein binding: PIN1 (induced) | PMID 35091576
- S180 phosphorylation: LPWLRPDsKTQVTVQ | domain S-AdoMet_synt_M | function: protein degradation; molecular association, regulation; intracellular localization | process: carcinogenesis, induced; cell motility, induced; cell growth, induced; transcription, induced | protein binding: 14-3-3 zeta (induced) | PMID 34349244
- T202 phosphorylation: VIPVRIHtIVISVQH | domain S-AdoMet_synt_M | function: protein degradation; molecular association, regulation; intracellular localization | process: carcinogenesis, induced; cell motility, induced; cell growth, induced; transcription, induced | protein binding: 14-3-3 zeta (induced) | PMID 34349244

Protein: MAT1A (methionine adenosyltransferase 1A)
Protein type: Amino Acid Metabolism - cysteine and methionine; EC 2.5.1.6; Other Amino Acids Metabolism - selenoamino acid; Transferase
UniProt: Q00266
